MADCAM1
Organism: Homo sapiens
Protein name: Mucosal addressin cell adhesion molecule 1

Ligands in cell-cell communication lists:
- SELL (L-selectin): listed by CellChatDB (via LIANA), CellChatDB v2, LIANA consensus, NicheNet v1, NicheNet v2, OmniPath ligrecextra; SELL signalling; cell-cell contact; KEGG: hsa04514
- ITGA4 (Integrin alpha-4): listed by NicheNet v1; most lists have ligand and receptor the other way round; predicted
- ITGB7 (Integrin beta-7): listed by NicheNet v1; most lists have ligand and receptor the other way round; predicted